Menaquinone biosynthesis in Burkholderia mallei (strain ATCC 23344)

Class: Quinol/quinone metabolism

Sub-pathway: menaquinol from 1,4-dihydroxy-2-naphthoate
Step 2 of 2: Ubiquinone/menaquinone biosynthesis C-methyltransferase UbiE, gene ubiE (BMA0186), UniProt Q62MP4, EC 2.1.1.163, 2.1.1.201
  a 2-demethylmenaquinol + S-adenosyl-L-methionine = a menaquinol + S-adenosyl-L-homocysteine + H(+) [RHEA:42640]
  a 2-methoxy-6-(all-trans-polyprenyl)benzene-1,4-diol + S-adenosyl-L-methionine = a 5-methoxy-2-methyl-3-(all-trans-polyprenyl)benzene-1,4-diol + S-adenosyl-L-homocysteine + H(+) [RHEA:28286]
  Evidence for the pathway: by sequence model
